Transcription factor: SIRT6 (sirtuin 6)
Species: Homo sapiens
Database: OmniPath curated transcription factor targets

Targets, with the resources that list them (67):
- MAPK1 (mitogen-activated protein kinase 1): ENCODE-proximal
- RTL10 (retrotransposon Gag like 10): ENCODE-proximal
- BHLHE40 (basic helix-loop-helix family member e40): ENCODE-proximal
- COMT (catechol-O-methyltransferase): ENCODE-proximal
- C6orf47 (chromosome 6 open reading frame 47): ENCODE-proximal
- CRKL (CRK like proto-oncogene, adaptor protein): ENCODE-proximal
- FAM78A (family with sequence similarity 78 member A): ENCODE-proximal
- RSPH14 (radial spoke head 14 homolog): ENCODE-proximal
- CDC45 (cell division cycle 45): ENCODE-proximal
- H2AC17 (H2A clustered histone 17): ENCODE-proximal
- H3C3 (H3 clustered histone 3): ENCODE-proximal
- ABL1 (ABL proto-oncogene 1, non-receptor tyrosine kinase): ENCODE-proximal
- CPED1 (cadherin like and PC-esterase domain containing 1): ENCODE-proximal
- DGCR8 (DGCR8 microprocessor complex subunit): ENCODE-proximal
- YDJC (YdjC chitooligosaccharide deacetylase homolog): ENCODE-proximal
- MED15 (mediator complex subunit 15): ENCODE-proximal
- IL1RN (interleukin 1 receptor antagonist): ENCODE-distal
- SP5 (Sp5 transcription factor): ENCODE-distal
- GNB1L (G protein subunit beta 1 like): ENCODE-proximal
- TXNRD2 (thioredoxin reductase 2): ENCODE-proximal
- NUP214 (nucleoporin 214): ENCODE-proximal
- ITPR1 (inositol 1,4,5-trisphosphate receptor type 1): ENCODE-distal
- SNAP29 (synaptosome associated protein 29): ENCODE-proximal
- ANKRD30BL (ankyrin repeat domain 30B like): ENCODE-proximal
- ADH6 (alcohol dehydrogenase 6 (class V)): ENCODE-distal
- ZNF718 (zinc finger protein 718): ENCODE-proximal
- APOH (apolipoprotein H): ENCODE-distal
- MSH5 (mutS homolog 5): ENCODE-proximal
- HSPA1A (heat shock protein family A (Hsp70) member 1A): ENCODE-proximal
- BCR (BCR activator of RhoGEF and GTPase): ENCODE-proximal
- PI4KA (phosphatidylinositol 4-kinase alpha): ENCODE-proximal
- MOGAT2 (monoacylglycerol O-acyltransferase 2): ENCODE-distal
- KIF5C (kinesin family member 5C): ENCODE-proximal
- ETV4 (ETS variant transcription factor 4): ENCODE-distal
- TRIM50 (tripartite motif containing 50): ENCODE-distal
- RAB36 (RAB36, member RAS oncogene family): ENCODE-proximal
- UFD1 (ubiquitin recognition factor in ER associated degradation 1): ENCODE-proximal
- CLIC1 (CLIC family member 1): ENCODE-proximal
- HSPA1L (heat shock protein family A (Hsp70) member 1 like): ENCODE-proximal
- MTTP (microsomal triglyceride transfer protein): ENCODE-distal
- H2BC11 (H2B clustered histone 11): ENCODE-proximal
- SNX16 (sorting nexin 16): ENCODE-proximal
- SDF2L1 (stromal cell derived factor 2 like 1): ENCODE-proximal
- H2AC8 (H2A clustered histone 8): ENCODE-proximal
- SERPIND1 (serpin family D member 1): ENCODE-proximal
- HNMT (histamine N-methyltransferase): ENCODE-distal
- HSPA1B (heat shock protein family A (Hsp70) member 1B): ENCODE-proximal
- H2AC7 (H2A clustered histone 7): ENCODE-proximal
- FGL1 (fibrinogen like 1): ENCODE-distal
- SLC39A5 (solute carrier family 39 member 5): ENCODE-distal
- SEC22B (SEC22 homolog B, vesicle trafficking protein): ENCODE-proximal
- H2BC6 (H2B clustered histone 6): ENCODE-proximal
- HIRA (histone cell cycle regulator): ENCODE-proximal
- YPEL1 (yippee like 1): ENCODE-proximal
- ZNF280A (zinc finger protein 280A): ENCODE-proximal
- TOP3B (DNA topoisomerase III beta): ENCODE-proximal
- ERBB3 (erb-b2 receptor tyrosine kinase 3): ENCODE-distal
- H4C9 (H4 clustered histone 9): ENCODE-proximal
- PDE4DIP (phosphodiesterase 4D interacting protein): ENCODE-proximal
- ZNF280B (zinc finger protein 280B): ENCODE-proximal
- PPIL2 (peptidylprolyl isomerase like 2): ENCODE-proximal
- MRPL40 (mitochondrial ribosomal protein L40): ENCODE-proximal
- PRAME (PRAME nuclear receptor transcriptional regulator): ENCODE-proximal
- NBPF1 (NBPF member 1): ENCODE-proximal
- IGSF1 (immunoglobulin superfamily member 1): ENCODE-distal
- ZNF595 (zinc finger protein 595): ENCODE-proximal
- CCDC116 (coiled-coil domain containing 116): ENCODE-proximal
